RHEA:12004: indoxyl-UDPG glucosyltransferase

Enzyme classification: EC 2.4.1.220, indoxyl-UDPG glucosyltransferase
Equation: indoxyl + UDP-alpha-D-glucose = indican + UDP + H(+)
Left side:
- indoxyl: CHEBI:17840; formula C8H7NO, charge 0; SMILES Oc1c[nH]c2ccccc12
- UDP-alpha-D-glucose [UDP-α-D-glucose(2−)]: CHEBI:58885; formula C15H22N2O17P2, charge -2; SMILES O=c1ccn([C@@H]2O[C@H](COP(=O)([O-])OP(=O)([O-])O[C@H]3O[C@H](CO)[C@@H](O)[C@H](O)[C@H]3O)[C@@H](O)[C@H]2O)c(=O)[nH]1
Right side:
- indican: CHEBI:16700; formula C14H17NO6, charge 0; SMILES OC[C@H]1O[C@@H](Oc2c[nH]c3ccccc23)[C@H](O)[C@@H](O)[C@@H]1O
- UDP [UDP(3−)]: CHEBI:58223; formula C9H11N2O12P2, charge -3; SMILES O=c1ccn([C@@H]2O[C@H](COP(=O)([O-])OP(=O)([O-])[O-])[C@@H](O)[C@H]2O)c(=O)[nH]1
- H(+) [hydron]: CHEBI:15378; formula H, charge 1; SMILES [H+]
Reaction SMILES (left to right): OC1=CNC2=CC=CC=C12.O=C1C=CN([C@@H]2O[C@H](COP(=O)([O-])OP(=O)([O-])O[C@H]3O[C@H](CO)[C@@H](O)[C@H](O)[C@H]3O)[C@@H](O)[C@H]2O)C(=O)N1>>OC[C@H]1O[C@@H](O/C2=C/NC3=C2C=CC=C3)[C@H](O)[C@@H](O)[C@@H]1O.O=C1C=CN([C@@H]2O[C@H](COP(=O)([O-])OP(=O)([O-])[O-])[C@@H](O)[C@H]2O)C(=O)N1.[H+]
Status: approved, chemically balanced.
Gene Ontology function: GO:0050507 indoxyl-UDPG glucosyltransferase activity
Cross-references: MetaCyc 2.4.1.220-RXN; KEGG R06048

Literature: PMID:10680172
